Is Arsenic Exposure a Risk Factor for Metabolic Syndrome? A Review of the Potential Mechanisms
Is Arsenic Exposure a Risk Factor for Metabolic Syndrome? A Review of the Potential Mechanisms. Pablo Pánico, et al. Front Endocrinol (Lausanne). 2022;13:878280. PMC9150370, F2

The multiple effects of arsenic on insulin signaling are tissue-dependent. The alterations induced by arsenic exposure on the insulin signaling pathway are depicted with red font. Arsenic induces insulin resistance in classical insulin targeted organs. (A) In liver, arsenic reduces GLUT2 protein levels and reduces glycogen synthesis due to NLR family pyrin domain containing 3 (NLRP3) inflammasome activation. This also results in reduction in the phosphorylation of Akt and glycogen synthase kinase 3β (GSK3β). Also, it promotes liver lipogenesis and the development of non-alcoholic fatty liver disease (NAFLD). (B) In muscle, arsenic inhibits GLUT4 expression. It also reduces insulin signaling by inhibiting IRS-1 and Akt phosphorylation, reducing insulin-stimulated GLUT4 translocation and decreased glycogen levels, thus contributing to hyperglycemia in the postprandial state. Arsenic can also promote ectopic fat deposition in muscle. (C) In adipose tissue, this pollutant induces adipocyte hypertrophy, impaired adipogenesis, and suppression of mitochondrial biogenesis. Arsenic stimulates lipolysis, and oxidative stress due to reduced SIRT3 activity. On the other hand, it inhibits GLUT4 expression and insulin-stimulated GLUT4 translocation by inhibition of Akt phosphorylation. Akt, protein kinase B; AS160, Akt substrate 160 kDa; FoxO1, forkhead-box-O1; GLUT4, glucose transporter 4; GSK3β, glycogen synthase kinase 3β; IR, insulin receptor; IRS, insulin receptor substrate; mTORC2, mammalian target of rapamycin complex 2; NLRP3, NLR family pyrin domain containing 3; Nrf2, nuclear factor erythroid 2-related factor 2; PDK1, Phosphoinositide-dependent kinase-1; PI3K, phosphatidyl inositol 3 kinase; PIP2, phosphatidyl inositol 4;5-biphosphate; PIP3, phosphatidyl inositol 3;4;5 triphosphate; ROS, reactive oxygen species; SIRT3, sirtuin-3; SREBP1c, sterol regulatory element-binding transcription factor 1c. Created with BioRender.com.

Possible Homo sapiens genes, matched automatically to the figure's text: PDK1, NLRP3, GSK3B, SIRT3
Possible Mus musculus genes, matched automatically to the figure's text: Pdk1, Nlrp3, Gsk3b, Sirt3
